Organism: Pseudomonas putida (strain ATCC 700007 / DSM 6899 / JCM 31910 / BCRC 17059 / LMG 24140 / F1)

Sub-pathway: 5-amino-6-(D-ribitylamino)uracil from GTP
Step 1 of 4: GTP cyclohydrolase-2, gene ribA (Pput_0557), UniProt A5VXW5, EC 3.5.4.25
  GTP + 4 H2O = 2,5-diamino-6-hydroxy-4-(5-phosphoribosylamino)-pyrimidine + formate + 2 phosphate + 3 H(+) [RHEA:23704]
  Cofactors: Zn(2+)
  Function: Catalyzes the conversion of GTP to 2,5-diamino-6-ribosylamino-4(3H)-pyrimidinone 5'-phosphate (DARP), formate and pyrophosphate.
  Evidence for the pathway: by sequence model

Sub-pathway: riboflavin from 2-hydroxy-3-oxobutyl phosphate and 5-amino-6-(D-ribitylamino)uracil
Step 1 of 2: 6,7-dimethyl-8-ribityllumazine synthase, gene ribH (Pput_0552), UniProt A5VXW0, EC 2.5.1.78
  (2S)-2-hydroxy-3-oxobutyl phosphate + 5-amino-6-(D-ribitylamino)uracil = 6,7-dimethyl-8-(1-D-ribityl)lumazine + phosphate + 2 H2O + H(+) [RHEA:26152]
  Evidence for the pathway: by sequence model

Pathway: riboflavin biosynthesis (cofactor biosynthesis) in Pseudomonas putida (strain ATCC 700007 / DSM 6899 / JCM 31910 / BCRC 17059 / LMG 24140 / F1).
